Organism: Homo sapiens
Source: CORUM
Cell line: HEK293T cells
Purification: anti tag coimmunoprecipitation
Reference: PMID 18439848

Subunits (2):
- MAVS (mitochondrial antiviral signaling protein): Mitochondrial antiviral-signaling protein
- TRADD (TNFRSF1A associated via death domain): Tumor necrosis factor receptor type 1-associated DEATH domain protein

Complex: MAVS-TRADD complex
Synonyms: TRADD-CARDIF complex
Functions: pattern recognition receptor signaling pathway; positive regulation of type I interferon production; positive regulation of interferon-beta production; RIG-I signaling pathway; innate immune response; positive regulation of NF-kappaB transcription factor activity; defense response to virus
